MIBiG BGC0000041: oronofacic acid

Organism: Pseudomonas syringae (NCBI taxon 317)
Biosynthetic class: PKS
Locus: AF098795.1
Annotation: completeness unknown, quality questionable.

Compounds
- oronofacic acid: C12H16O3, 208.1099 Da; SMILES [H][C@]12CCC(=O)[C@@]1([H])C[C@@H](CC)C=C2C(O)=O; database ids npatlas:NPA013714

Genes, in cluster order
- cfa6 (AAD03047.1): type I polyketide synthase. predicted role: biosynthetic; domain order PKS_AT - PKS_PP - PKS_KS(Modular-KS) - PKS_AT - PKS_DH - PKS_ER - PKS_KR - PKS_PP - PKS_Docking_Cterm
- cfa7 (AAD03048.1): type I polyketide synthase. predicted role: biosynthetic; domain order PKS_KS(Modular-KS) - PKS_AT - PKS_DH - PKS_KR - PKS_PP - Thioesterase

References: PMID 9860992